Pathway: heme O biosynthesis
Organism: Tropheryma whipplei (strain Twist) (Whipple's bacillus)

Class: Porphyrin-containing compound metabolism

Sub-pathway: heme O from protoheme
Step 1 of 1: Protoheme IX farnesyltransferase, gene ctaB (TWT_339), UniProt Q83GF8, EC 2.5.1.141
  heme b + (2E,6E)-farnesyl diphosphate + H2O = Fe(II)-heme o + diphosphate [RHEA:28070]
  Location: Cell membrane; Multi-pass membrane protein
  Function: Converts heme B (protoheme IX) to heme O by substitution of the vinyl group on carbon 2 of heme B porphyrin ring with a hydroxyethyl farnesyl side group.
  Evidence for the pathway: by sequence model
